One subsystem of OptFlux repository model iCyn731, a genome-scale metabolic model of an organism that the file does not name: 1 reaction and 1 gene.
The model file names no subsystems; reactions are grouped by the subsystem or pathway that their identifiers have in BiGG, VMH, KEGG or MetaCyc, so a group may be only a fragment of its pathway.

reaction | equation | compartment | EC | gene rule | PMID
rxn07308 | NADH + 2 H+ + Dehydrospermidine → NAD + Spermidine | cytosol | 2.5.1.46 | Cyan7425_4976 | -

Subsystem: hypusine biosynthesis